Organism: Chaetomium globosum E-C-2
Core enzymes: PKS-NRPS

Genes, in cluster order
- PN3-12 (QHD43140.1; 581 aa, +): transcription factor PN3-12
- PN-13 (QHD43130.1; 4036 aa, -): polyketide synthase-nonribosomal peptide synthetase PN-13
- PN-14 (QHD43131.1; 371 aa, -): trans-acting enoylreductase PN-14
- PN3-15 (QHD43132.1; 424 aa, +): Diels-Alderase PN3-15
- PN-16 (QHD43133.1; 622 aa, -): FAD-linked oxidoreductase PN-16
- PN3-17 (QHD43134.1; 515 aa, -): cytochrome P450 monooxygenase PN3-17
- PN3-18 (QHD43135.1; 598 aa, -): esterase PN3-18
- PN3-19 (QHD43136.1; 477 aa, -): cytochrome P450 monooxygenase PN3-19
- PN3-20 (QHD43137.1; 185 aa, +): hypothetical protein PN3-20
- PN3-21 (QHD43138.1; 353 aa, -): short-chain dehydrogenase/reductase PN3-21
- PN3-22 (QHD43139.1; 440 aa, +): hydrolase PN3-22

References: PMID 31897521, doi:10.1007/s00253-019-10308-0

The cluster makes chaetoglobosin B (FunBGCs FBGC00152).